MNXR147692: Acyl-CoA:sphingosine N-acyltransferase

Reaction: sphing-4-enine-phosphocholine (MNXM1104253) + Acyl-CoA (MNXM729261) = Sphingomyelin (MNXM1107931) + CoA (MNXM727276)
Not balanced or not checked.
EC numbers: 2.3.1.24 (sphingosine N-acyltransferase)

The same reaction in each source database:
- ModelSEED rxn06178 (Acyl-CoA:sphingosine N-acyltransferase; R02543): Sphingosyl-phosphocholine + Acyl-CoA = CoA + H+ + Sphingomyelin
